MNXR147168: L-histidinal:NAD+ oxidoreductase

Reaction: NADH (MNXM10) + L-histidine (MNXM1107769) + 2 H(+) (MNXM1) = L-histidinal (MNXM735455) + NAD(+) (MNXM8) + H2O (WATER)
Mass and charge balanced.
Compounds:
- NADH (MNXM10; chebi:57945), C21H27N7O14P2, charge -2, SMILES NC(=O)C1=CN([C@@H]2O[C@H](COP(=O)([O-])OP(=O)([O-])OC[C@H]3O[C@@H](N4C=NC5=C4N=CN=C5N)[C@H](O)[C@@H]3O)[C@@H](O)[C@H]2O)C=CC1
- L-histidine (MNXM1107769; chebi:57595), C6H9N3O2, charge 0, SMILES [NH3+][C@@H](CC1=CNC=N1)C(=O)[O-]
- H(+) (MNXM1; mnx:PROTON), H, charge 1, SMILES [H+]
- L-histidinal (MNXM735455; chebi:64802), C6H10N3O, charge 1, SMILES [NH3+][C@H](C=O)CC1=CNC=N1
- NAD(+) (MNXM8; chebi:57540), C21H26N7O14P2, charge -1, SMILES NC(=O)C1=CC=C[N+]([C@@H]2O[C@H](COP(=O)([O-])OP(=O)([O-])OC[C@H]3O[C@@H](N4C=NC5=C4N=CN=C5N)[C@H](O)[C@@H]3O)[C@@H](O)[C@H]2O)=C1
- H2O (WATER; mnx:WATER), H2O, charge 0, SMILES [H]O[H]
EC numbers: 1.1.1.23 (histidinol dehydrogenase)

The same reaction in each source database:
- KEGG R01163 (L-histidinal:NAD+ oxidoreductase): L-Histidinal + H2O + NAD+ <=> L-Histidine + NADH + H+
- MetaCyc HISTALDEHYD-RXN: histidinal + NAD+ + H2O => 2 H+ + L-histidine + NADH
- Rhea 33803: L-histidinal + NAD(+) + H2O = L-histidine + NADH + 2 H(+)
- ModelSEED rxn00863 (L-histidinal:NAD+ oxidoreductase; Histidinal dehydrogenase; R01163): H2O + NAD + L-Histidinal = NADH + 2 H+ + L-Histidine
- ModelSEED rxn19892 (Histidinal dehydrogenase; HISTALDEHYD-RXN.d; L-histidinal:NAD+ oxidoreductase): H2O + NAD + L-Histidinal = NADH + 2 H+ + L-Histidine
- VMH HISTLOX: Water + Nicotinamide adenine dinucleotide + L-Histidinal => 2 h + Nicotinamide adenine dinucleotide - reduced + L-histidine
